SCUBE2
Organism: Homo sapiens
Protein name: Signal peptide, CUB and EGF-like domain-containing protein 2

Receptors in cell-cell communication lists:
1. KDR (Vascular endothelial growth factor receptor 2): listed by Cellinker (via LIANA), ConnectomeDB2025, LIANA consensus, NicheNet v2; PMID 27834687
2. CAV1 (Caveolin-1): listed by ConnectomeDB2025; PMID 19480626
3. PTCH1 (Protein patched homolog 1): listed by ConnectomeDB2025; inferred from the human pair; PMID 19480626